MNXR156916: Exchange reaction for midazolam in intestinal lumen

Reaction: midazolam (MNXM62123) [side 1] = midazolam (MNXM62123) [side 2]
Mass and charge balanced. Transport between compartments.
Compounds:
- midazolam (MNXM62123; chebi:6931), C18H13ClFN3, charge 0, SMILES CC1=NC=C2CN=C(C3=CC=CC=C3F)C3=C(C=CC(Cl)=C3)N21

The same reaction in each source database:
- BiGG EX_mdz_e (Exchange reaction for midazolam in intestinal lumen): Midazolam [model boundary] = Midazolam [extracellular]
- BiGG MDZitr: Midazolam [endoplasmic reticulum] = Midazolam [cytosol]
- BiGG MDZtd (Uptake of midazolam by enterocytes): Midazolam [cytosol] = Midazolam [extracellular]
- VMH MDZitr: Midazolam [cytosol] => Midazolam [endoplasmic reticulum]
- VMH MDZtd: Midazolam [extracellular] => Midazolam [cytosol]
- VMH MDZte: Midazolam [cytosol] => Midazolam [extracellular]
- VMH MDZtepp: Midazolam [cytosol] => Midazolam [periplasm]
- VMH MDZtex: Midazolam [extracellular] => Midazolam [periplasm]
